Regulon: cg1792 regulon
Species: Corynebacterium glutamicum ATCC 13032
Database: CoryneRegNet 7

Activated targets (3):
Operon starting at cg2366
  - ftsZ (cg2366): experimental, PMID 28988281
  - cg2363: experimental, PMID 28988281
- dtsR1 (cg0812): experimental, PMID 28988281
